Pathway figure: Endoplasmic reticulum stress and monogenic kidney diseases in precision nephrology
Paper: Endoplasmic reticulum stress and monogenic kidney diseases in precision nephrology. Park Sun-Ji, et al. Pediatr Nephrol. 2019 Sep;34(9):1493-1500. PMC6370526, Figure 1:
Candidate Homo sapiens genes, from OCR of the figure and alias matching: ATF6, MANF, TRAF2, ATF4

Caption: Aberrant protein conformations are a major cause of ER disease. A mismatch between the load of unfolded and misfolded proteins and the folding capacity of the ER leads to ER stress. The ER responds to stress by activating intracellular signaling pathways, collectively known as the UPR, which provides a response that aligns cellular physiology to the demands imposed by ER stress. Three different classes of ER stress transducers including IRE1, PERK, and ATF6 have been identified. These proximal sensors are integral membrane proteins, having a domain in the ER lumen, which senses ER stress, and a cytosolic domain, which activates downstream signaling effectors. Three distinct signaling branches IRE1-Xbp1s or IRE1-TRAF2-JNK/caspase 12, Perk-eIF2α-ATF4 and p90ATF6-p50ATF6, are subsequently activated. Cells rendered dysfunctional due to severe or chronic ER stress are eliminated from the organism by ER stress-specific apoptosis, mediated by ER-resident caspase 12, JNK or CHOP. MANF binds to BiP inside the ER, and the interaction is calcium-dependent. The image is modified from Xu et al. [] with permission.
